Ceftibuten (USAN/INN)
KEGG drug D00922

Properties
* Formula: C15H14N4O6S2
* Exact mass: 410.0355
* Mol weight: 410.43

Efficacy
* Antibacterial, Cell wall biosynthesis inhibitor

Targets
* penicillin binding protein

Pathways of the targets
* Peptidoglycan biosynthesis (ko00550)

Class
* Antibacterial
* DG01710  beta-Lactam antibiotic
* DG01714  Cephalosporin skeleton group
* DG01488  Cephem
* DG01776  Third-generation cephalosporin

Classification
* Anatomical Therapeutic Chemical (ATC) classification > J ANTIINFECTIVES FOR SYSTEMIC USE > J01 ANTIBACTERIALS FOR SYSTEMIC USE > J01D OTHER BETA-LACTAM ANTIBACTERIALS > J01DD Third-generation cephalosporins > J01DD14 Ceftibuten
* Drug groups > Antibacterial > DG01710  beta-Lactam antibiotic > DG01714  Cephalosporin skeleton group > DG01488  Cephem > DG00583  Ceftibuten
* Drug groups > Antibacterial > DG01776  Third-generation cephalosporin > DG00583  Ceftibuten
* Antimicrobials > Antibacterials > Cell wall biosynthesis inhibitor, beta-lactam > Third-generation cephalosporin

Comment
* Same as: C08117
* ATC code: J01DD14
* Chemical structure group: DG00583

Cross-references
* CAS: 97519-39-6
* PubChem: 7847985
* ChEBI: 3510
* LigandBox: D00922
* J-GLOBAL: J227.557K
